tyramine N-feruloyltransferase
Rhea reaction RHEA:86063

Enzyme classification: EC 2.3.1.110, tyramine N-feruloyltransferase
Equation: (E)-4-coumaroyl-CoA + tyramine = N-[(E)-4-coumaroyl]tyramine + CoA + H(+)
Participants:
- (E)-4-coumaroyl-CoA [trans-4-coumaroyl-CoA(4−)]: CHEBI:85008; formula C30H38N7O18P3S, charge -4; SMILES CC(C)(COP(=O)([O-])OP(=O)([O-])OC[C@H]1O[C@@H](n2cnc3c(N)ncnc32)[C@H](O)[C@@H]1OP(=O)([O-])[O-])[C@@H](O)C(=O)NCCC(=O)NCCSC(=O)/C=C/c1ccc(O)cc1
- tyramine [tyraminium]: CHEBI:327995; formula C8H12NO, charge 1; SMILES [NH3+]CCc1ccc(O)cc1
- N-[(E)-4-coumaroyl]tyramine [trans-N-p-coumaroyl tyramine]: CHEBI:65665; formula C17H17NO3, charge 0
- CoA [coenzyme A(4−)]: CHEBI:57287; formula C21H32N7O16P3S, charge -4; SMILES CC(C)(COP(=O)([O-])OP(=O)([O-])OC[C@H]1O[C@@H](n2cnc3c(N)ncnc32)[C@H](O)[C@@H]1OP(=O)([O-])[O-])[C@@H](O)C(=O)NCCC(=O)NCCS
- H(+) [hydron]: CHEBI:15378; formula H, charge 1; SMILES [H+]
Status: approved, chemically balanced.
Cross-references: MetaCyc RXN-8715
Comment: Published in: Negrel J, Martin C. "The biosynthesis of feruloyltyramine in Nicotiana tabacum." Phytochemistry 23(12);2797-2801; 1984. DOI:10.1016/0031-9422(84)83018-6

Literature: PMID:40152502
